Compound: Sulochrin
KEGG compound C00495

Properties
* Formula: C17H16O7
* Exact mass: 332.0896
* Mol weight: 332.30

Reactions
* Oxygen + 2 Sulochrin <=> 2 (+)-Bisdechlorogeodin + 2 H2O (R00060, EC 1.21.3.4)
* Oxygen + 2 Sulochrin <=> 2 (-)-Bisdechlorogeodin + 2 H2O (R00061, EC 1.21.3.5)

Cross-references
* CAS: 519-57-3
* PubChem: 3778
* KNApSAcK: C00000572
* NIKKAJI: J11.583E
